L-methionine (S)-S-oxide zwitterion (Homo sapiens): relations recorded in HumanCyc
The pairs below are inferred automatically from reactions and complexes. Any citations are for those, not for the pair itself.

L-methionine (S)-S-oxide zwitterion is produced from L-methionine zwitterion; hydrogen peroxide.